Complex: P2RY11-TMED2 complex
Species: Homo sapiens
Database: CORUM
Description: p24A and p23 are specific cargo receptors of GPCRs and differentially control GPCR trafficking in the biosynthetic pathway, and thereby, p24A and p23 regulate GPCR signaling in astrocytes (PMID: 21219331).
Synonyms: P2Y11R-p24A complex
Functions: intracellular protein transport; G protein-coupled receptor signaling pathway; G protein-coupled purinergic nucleotide receptor signaling pathway; purinergic nucleotide receptor signaling pathway
Cell line: HEK293 cells
Purification: coimmunoprecipitation
Reference: PMID 21219331

Subunits (2):
- TMED2 (transmembrane p24 trafficking protein 2): Transmembrane emp24 domain-containing protein 2
- P2RY11 (purinergic receptor P2Y11): P2Y purinoceptor 11
